SBML model, repository sybila/biodivine-boolean-models: Cholesterol Regulatory Pathway (part 1 of 2)

Publication: PMID 19025648

BACKGROUND: Qualitative dynamics of small gene regulatory networks have been studied in quite some details both with synchronous and asynchronous analysis. However, both methods have their drawbacks: synchronous analysis leads to spurious attractors and asynchronous analysis lacks computational efficiency, which is a problem to simulate large networks. We addressed this question through the analysis of a major biosynthesis pathway. Indeed the cholesterol synthesis pathway plays a pivotal role in dislypidemia and, ultimately, in cancer through intermediates such as mevalonate, farnesyl pyrophosphate and geranyl geranyl pyrophosphate, but no dynamic model of this pathway has been proposed until now. RESULTS: We set up a computational framework to dynamically analyze large biological networks. This framework associates a classical and computationally efficient synchronous Boolean analysis with a newly introduced method based on Markov chains, which identifies spurious cycles among the results of the synchronous simulation. Based on this method, we present here the results of the analysis of the cholesterol biosynthesis pathway and its physiological regulation by the Sterol Response Element Binding Proteins (SREBPs), as well as the modeling of the action of statins, inhibitor drugs, on this pathway. The in silico experiments show the blockade of the cholesterol endogenous synthesis by statins and its regulation by SREPBs, in full agreement with the known biochemical features of the pathway. CONCLUSION: We believe that the method described here to identify spurious cycles opens new routes to compute large and biologically relevant models, thanks to the computational efficiency of synchronous simulation. Furthermore, to the best of our knowledge, we present here the first dynamic systems biology model of the human cholesterol pathway and several of its key regulatory control elements, hoping it would provide a good basis to perform in silico experiments and confront the resulting properties with published and experimental data. The model of the cholesterol pathway and its regulation, along with Boolean formulae used for simulation are available on our web site http://Bioinformaticsu613.free.fr. Graphical results of the simulation are also shown online. The SBML model is available in the BioModels database http://www.ebi.ac.uk/biomodels/ with submission ID: MODEL0568648427.

Compartments: cytosol

Species
- Septdehydrocholesterol: symbol S_1; initial 0; levels 0-1. 7-dehydrocholesterol Molecular Formula: C
- Desmosterol: symbol S_2; initial 0; levels 0-1. Desmosterol Molecular Formula:
- FPP_Synthase_RNA: symbol S_3; initial 0; levels 0-1. Transcript of: FDPS far
- Dimethyl_allyl_pyrophosphate: symbol S_4; initial 0; levels 0-1. 3,3-dimethylallyl pyrophosphate Molecular Formula: C
- Farnesyl_pyrophosphate: symbol S_5; initial 0; levels 0-1. farnesyl pyrophosphate Molecular Formula: C
- HMG_CoA_Synthase: symbol S_6; initial 0; levels 0-1. Can occur in the mitochondria or in the cytoplasm: Hydroxymethylglutaryl-CoA synthase, mitochondrial (Homo sapiens), UniProt ID: P54868 Hydroxymethylglutaryl-CoA synthase, cytoplasmic (Homo sapiens
- HMG_CoA_Reductase_gene: symbol S_7; initial 0; levels 0-1. HMGCR ? 3-hydroxy-3-methylglutaryl-CoA reductase [Homo sapiens]
- Acetyl_CoA: symbol S_8; initial 0; levels 0-1. Acetyl Coenzyme A Molecular Formula:
- Statins: symbol S_9; initial 0; levels 0-1. A family of drugs that are HMG-CoA reductase inhibitors that lower cholesterol by inhibiting the enzyme HMG-CoA reductase, which is rate-limiting in the cholesterol synthesis pathway [1]. A potent example of a statin is: Lovastatin,
- Acetyl_CoA_acetyltransferase_RNA: symbol S_10; initial 0; levels 0-1. RNA transcript from either Mitochondrial: ACAT1
- FPP_Synthase: symbol S_11; initial 0; levels 0-1. Farnesyl pyrophosphate synthase UniProt ID: P14324
- pSREBP: symbol S_12; initial 0; levels 0-1. Precursor to SREBP (mostly SREBP2 but to a lesser degree SREBP1) Sterol regulatory element-binding protein 1 (Homo sapiens), UniProt ID:P36956 Sterol regulatory element-binding protein 2 (Homo sapiens), UniProt ID:&
- Isopentenyl_pyrophosphate: symbol S_13; initial 0; levels 0-1. isopentenyl pyrophosphate Molecular Formula: C
- Cholesterol: symbol S_14; initial 0; levels 0-1. Important biological molecule and precursor to vitamins and steroids. PubChem ID:5997
- Acetoacetyl_CoA: symbol S_15; initial 0; levels 0-1. Acetoacetyl CoA Molecular Formula:
- HMG_CoA_Reductase_RNA: symbol S_16; initial 0; levels 0-1. Transcript of: HMGCR ? 3-hydroxy-3-methylglutaryl-CoA reductase [Homo sapiens]
- Insig_SREBP_SCAP: symbol S_17; initial 0; levels 0-1. Complex of proteins containing Insig1, SREBP (mostly SREBP2 but to a lesser degree SREBP1) and SCAP: Insulin-induced gene 1 protein (Homo sapiens), UniProt ID: O15503
- Acetyl_CoA_acetyltransferase: symbol S_18; initial 0; levels 0-1. Can exist in the mitochondria or in the cytosol. Acetyl-CoA acetyltransferase, cytosolic (Homo sapiens), UniProt ID:Q9BWD1 Ac
- Cyp51_gene: symbol S_19; initial 0; levels 0-1. CYP51A1 cytochrome P450, family 51, subfamily A, polypeptide 1 [ Homo sapiens (human) ], Gene ID: 1595
- mSREBP: symbol S_20; initial 0; levels 0-1. SREBP (mostly SREBP2 but to a lesser degree SREBP1) Sterol regulatory element-binding protein 1 (Homo sapiens), UniProt ID:P36956 Sterol regulatory element-binding protein 2 (Homo sapiens),
- Mevalonic_Acid: symbol S_21; initial 0; levels 0-1. Mevalonic Acid Molecular Formula: C
- HMG_CoA: symbol S_22; initial 0; levels 0-1. 3-hydroxy-3-methylglutaryl-coenzyme A Molecular Formula: C
- HMG_CoA_Synthase_gene: symbol S_23; initial 0; levels 0-1. Two genes to produce the two HMG synthase proteins which function in the mitochondria or cytoplasm: HMGCS2 ? 3-hydroxy-3-methylglutaryl-CoA synthase 2 (mitochondr